Equation: L-erythrulose + ATP = L-erythrulose 1-phosphate + ADP + H(+)
Left side:
- L-erythrulose: CHEBI:27913; formula C4H8O4, charge 0; SMILES O=C(CO)[C@@H](O)CO
- ATP [ATP(4−)]: CHEBI:30616; formula C10H12N5O13P3, charge -4; SMILES Nc1ncnc2c1ncn2[C@@H]1O[C@H](COP(=O)([O-])OP(=O)([O-])OP(=O)([O-])[O-])[C@@H](O)[C@H]1O
Right side:
- L-erythrulose 1-phosphate [L-erythrulose 1-phosphate(2−)]: CHEBI:58002; formula C4H7O7P, charge -2; SMILES O=C(COP(=O)([O-])[O-])[C@@H](O)CO
- ADP [ADP(3−)]: CHEBI:456216; formula C10H12N5O10P2, charge -3; SMILES Nc1ncnc2c1ncn2[C@@H]1O[C@H](COP(=O)([O-])OP(=O)([O-])[O-])[C@@H](O)[C@H]1O
- H(+) [hydron]: CHEBI:15378; formula H, charge 1; SMILES [H+]
Reaction SMILES (left to right): O=C(CO)[C@@H](O)CO.NC1=NC=NC2=C1N=CN2[C@@H]1O[C@H](COP(=O)([O-])OP(=O)([O-])OP(=O)([O-])[O-])[C@@H](O)[C@H]1O>>O=C(COP(=O)([O-])[O-])[C@@H](O)CO.NC1=NC=NC2=C1N=CN2[C@@H]1O[C@H](COP(=O)([O-])OP(=O)([O-])[O-])[C@@H](O)[C@H]1O.[H+]
Status: approved, chemically balanced.

Enzymes curated in Swiss-Prot (2 proteins, 2 organisms):
- Mycolicibacterium smegmatis (strain ATCC 700084 / mc(2)155) (Mycobacterium smegmatis): lerK (A0R758; experimental; PMID:26560079, PMID:26978037)
- Pectobacterium atrosepticum (strain SCRI 1043 / ATCC BAA-672) (Erwinia carotovora subsp. atroseptica): lerK (Q6D8V6; experimental; PMID:29867142)

Literature: PMID:26560079, PMID:29867142, PMID:26978037

Enzyme classification: EC 2.7.1.209, L-erythrulose 1-kinase
Cross-references: MetaCyc RXN-17765; KEGG R11460
Rhea entry RHEA:48780.
